Organism: Listeria seeligeri serovar 1/2b str. SLCC3954
Source: RegPrecise 3
Regulator type: Transcription factor
Regulation mode: repressor
Size: 6 genes in 2 operons
Method: comparative genomics reconstruction; positions are relative to the first gene's start codon

Regulated operons:
- mdxD. Site: TCTTGTTACCGTTAACGAGC at -95 (score 6.5). Genes: mdxD (lse_2115): Intracellular maltogenic amylase.
- mdxE-mdxF-mdxG-malA-malK. Site: TGTTGTTATCGGTAACATGT at -171 (score 5.9). Genes: mdxE (lse_2114): Maltose/Maltodextrin ABC transporter, substrate binding periplasmic protein; mdxF (lse_2113): Maltose/Maltodextrin ABC transporter, permease protein; mdxG (lse_2112): Maltose/Maltodextrin ABC transporter, permease protein; malA (lse_2111): Putative maltodextrin utilization protein; malK (lse_2110): Maltose phosphorylase (EC 2.4.1.8).

Regulon: MdxR regulon
Biological process: Maltodextrin utilization; Maltose utilization
Effector: Maltose
Regulator family: LacI
Regulator locus tag: lse_2117
Regulog: MdxR - Listeriaceae
